Lck (LCK proto-oncogene, Src family tyrosine kinase)
Homo sapiens, Phospho.ELM

Substrates and sites (23):
- CD28 (CD28 molecule): Y191 SKRSRLLHSDYMNMTPRRPGP; PMID 8992971
- CD33 (CD33 molecule): Y340 PTVEMDEELHYASLNFHGMNP; PMID 10887109
- CD5 (CD5 molecule): Y453 NPTASHVDNEYSQPPRNSRLS; Y487 MQPDNSSDSDYDLHGAQRL; PMID 11298344
- DAPP1 (dual adaptor of phosphotyrosine and 3-phosphoinositides 1): Y139 YPRKVEEPSIYESVRVHTAMQ; PMID 10880360
- ESR1 (estrogen receptor 1): Y537 SMKCKNVVPLYDLLLEMLDAH; PMID 7539106
- EZR (ezrin): Y146 DYNKEVHKSGYLSSERLIPQR; PMID 12560083
- IL2RB (interleukin 2 receptor subunit beta): Y381 DALEIEACQVYFTYDPYSEED; Y384 EIEACQVYFTYDPYSEEDPDE; Y387 ACQVYFTYDPYSEEDPDEGVA; Y418 LQPLSGEDDAYCTFPSRDDLL; Y536 NARLPLNTDAYLSLQELQGQD; PMID 10214954, 2047859
- ITK (IL2 inducible T cell kinase): Y512 GMTRFVLDDQYTSSTGTKFPV; PMID 9312162, 12842872
- LCK (LCK proto-oncogene, Src family tyrosine kinase): Y394 GLARLIEDNEYTAREGAKFPI; Y505 EDFFTATEGQYQPQP; PMID 3265417, 8945479
- LCP2 (lymphocyte cytosolic protein 2): Y113 GGWSSFEEDDYESPNDDQDGE; Y128 DDQDGEDDGDYESPNEEEEAP; PMID 8702662
- NFKBIA (NFKB inhibitor alpha): Y42 SGLDSMKDEEYEQMVKELQEI; PMID 8797825
- PLCG2 (phospholipase C gamma 2): Y743 YPVTPELLERYNMERDINSLY; Y753 YNMERDINSLYDVSRMYVDPS; Y759 INSLYDVSRMYVDPSEINPSM; Y1197 RPVLESEEELYSSCRQLRRRQ; Y1217 QEELNNQLFLYDTHQNLRNAN; PMID 12181444, 11606584, 15184383
- PRKCQ (protein kinase C theta): Y90 DLISETTVELYSLAERCRKNN; PMID 10652356
- PTEN (phosphatase and tensin homolog): Y240 GPTRREDKFMYFEFPQPLPVC; Y315 SIERADNDKEYLVLTLTKNDL; PMID 11948419
- PTPN6 (protein tyrosine phosphatase non-receptor type 6): Y536 LQSQKGQESEYGNITYPPAMK; Y564 RTSSKHKEDVYENLHTKNKRE; PMID 8114715, 10488096
- SH2B3 (SH2B adaptor protein 3): Y273 CTRLEMPDNLYTFVLKVKDRT; PMID 9169414
- SIGLEC10 (sialic acid binding Ig like lectin 10): Y597 RFSRHSTILDYINVVPTAGPL; Y667 ESQESQEELHYATLNFPGVRP; Y691 ARMPKGTQADYAEVKFQ; PMID 11733002
- SLAMF1 (signaling lymphocytic activation molecule family member 1): Y307 FPAQDPCTTIYVAATEPVPES; PMID 11806999
- SOCS3 (suppressor of cytokine signaling 3): Y204 RKTVNGHLDSYEKVTQLPGPI; Y221 PGPIREFLDQYDAPL; PMID 12783885, 15173187
- SPTAN1 (spectrin alpha, non-erythrocytic 1): Y1176 EVQAVQQQEVYGMMPRDETDS; PMID 11971983
- VAV1 (vav guanine nucleotide exchange factor 1): Y142 EEESVGDEDIYSGLSDQIDDT; Y160 DDTVEEDEDLYDCVENEEAEG; PMID 16285729
- VAV2 (vav guanine nucleotide exchange factor 2): Y142 EETTENDDDVYRSLEELADEH; Y159 ADEHDLGEDIYDCVPCEDGGD; Y172 VPCEDGGDDIYEDIIKVEVQQ; PMID 12454019
- ZAP70 (zeta chain of T cell receptor associated protein kinase 70): Y292 RRIDTLNSDGYTPEPARITSP; Y474 ARNVLLVNRHYAKISDFGLSK; Y492 LSKALGADDSYYTARSAGKWP; Y493 SKALGADDSYYTARSAGKWPL; PMID 8756661, 7961936, 9685404, 7642520, 11270871
